Reactions with no subsystem in Acinetobacter baumannii AYE
Subsystem of Curated model of A. baumannii AYE (BioModels MODEL2406250007), a genome-scale metabolic model of Acinetobacter baumannii AYE. It holds 76 reactions and 41 genes.

- GTP + H+ + D-Mannose 1-phosphate <=> GDP-D-mannose + Diphosphate in the cytosol. Mannose 1 phosphate guanylyltransferase (EC 2.7.7.13), no gene assigned.
- 2.794 DTDP-L-rhamnose + 0.265 GDP-D-mannose + 2.117 D-Glucose => 2.794 DTDP + 0.265 UDP in the cytosol. EXOPOLYS, no gene assigned.
- D-Lactate + Nicotinamide adenine dinucleotide <=> H+ + Nicotinamide adenine dinucleotide - reduced + Pyruvate in the cytosol. D-lactate dehydrogenase (EC 1.1.1.28), encoded by ABAYE_RS18835.
- L-Lactate + Nicotinamide adenine dinucleotide <=> H+ + Nicotinamide adenine dinucleotide - reduced + Pyruvate in the cytosol. L-lactate dehydrogenase (EC 1.1.1.27), encoded by lldD.
- Methylisocitrate <=> Pyruvate + Succinate in the cytosol. Methylisocitrate lyase (EC 4.1.3.30), encoded by ABAYE_RS18820.
- L-Serine <=> Ammonium + Pyruvate in the cytosol. L-serine deaminase (EC 4.3.1.15, 4.3.1.19, 4.3.1.17), encoded by ABAYE_RS11985 or ABAYE_RS04015 or ABAYE_RS05860 or ABAYE_RS08570.
- D-Serine <=> Ammonium + Pyruvate in the cytosol. D-serine deaminase (EC 4.3.1.18), encoded by ABAYE_RS14065.
- 4 Hydroxy 2 oxoglutarate <=> Glyoxylate + Pyruvate in the cytosol. 2-dehydro-3-deoxy-phosphogluconate aldolase (EC 4.1.3.16, 4.1.3.42), encoded by ABAYE_RS16320.
- Glyoxylate + H+ + Nicotinamide adenine dinucleotide - reduced <=> Glycolate + Nicotinamide adenine dinucleotide in the cytosol. Glycolate dehydrogenase (NAD) (EC 1.1.1.79, 1.1.1.26, 1.1.1.29), no gene assigned.
- Glyoxylate + H+ + Nicotinamide adenine dinucleotide phosphate - reduced <=> Glycolate + Nicotinamide adenine dinucleotide phosphate in the cytosol. Glycolate dehydrogenase (NADP) (EC 1.1.1.79), no gene assigned.
- 2-(alpha-Hydroxyethyl)thiamine diphosphate + Pyruvate => (S)-2-Acetolactate + Thiamine diphosphate in the cytosol. Acetolactate synthase (step 2), encoded by ABAYE_RS14145 or ABAYE_RS16135 or ABAYE_RS16140 or ABAYE_RS05605 or ABAYE_RS01320 or (ABAYE_RS09980 and ABAYE_RS09985).
- 2-(alpha-Hydroxyethyl)thiamine diphosphate <=> Acetaldehyde + Thiamine diphosphate in the cytosol. PDC, encoded by ABAYE_RS05605.
- Hydroxypyruvate <=> 2-Hydroxy-3-oxopropanoate in the cytosol. Hydroxypyruvate isomerase (EC 5.3.1.22), encoded by ABAYE_RS15900.
- R R 2 3 Butanediol + Nicotinamide adenine dinucleotide <=> R Acetoin + H+ + Nicotinamide adenine dinucleotide - reduced in the cytosol. R R  butanediol dehydrogenase (EC 1.1.1.4), encoded by ABAYE_RS09960.
- ATP + UMP <=> ADP + UDP in the cytosol. UMP kinase (EC 2.7.4.4, 2.7.4.22, 2.7.4.14), encoded by ABAYE_RS10535 or ABAYE_RS08225.
- L-Aspartate + H2O + O2 => Hydrogen peroxide + Ammonium + Oxaloacetate in the cytosol. L-aspartate oxidase (EC 1.4.3.2, 1.4.3.16), encoded by ABAYE_RS05185.
- GTP + Oxaloacetate <=> CO2 + GDP + Phosphoenolpyruvate in the cytosol. Phosphoenolpyruvate carboxykinase (GTP) (EC 4.1.1.32), encoded by ABAYE_RS04630.
- Phosphoenolpyruvate [cytosol] + D-Xylose [extracellular space] => Pyruvate [cytosol] + D-Xylulose 5-phosphate [cytosol]. ARApts, no gene assigned.
- Acetate [extracellular space] => Acetate [cytosol]. Acetate transporter, no gene assigned.
- Coproporphyrinogen III + 2 H+ + O2 => 2 CO2 + 2 H2O + Protoporphyrinogen IX in the cytosol. Coproporphyrinogen oxidase (O2 required) (EC 1.3.3.3), encoded by ABAYE_RS02410.
- Phosphate [cytosol] => Phosphate [extracellular space]. Inorganic phosphate exchange, diffusion, encoded by ABAYE_RS14070.
- L-Carnosine + H2O => Beta-Alanine + L-Histidine in the cytosol. Nalpha-(beta-alanyl)-L-histidine hydrolase IR, encoded by ABAYE_RS06480.
- 0.488 L-Alanine + 0.281 L-Arginine + 0.229 L-Asparagine + 0.229 L-Aspartate + 40 ATP + 0.087 L-Cysteine + 0.25 L-Glutamine + 0.25 L-Glutamate + 0.582 Glycine + 0.09 L-Histidine + 0.276 L-Isoleucine + 0.428 L-Leucine + 0.326 L-Lysine + 0.146 L-Methionine + 0.176 L-Phenylalanine + 0.21 L-Proline + 0.205 L-Serine + 0.241 L-Threonine + 0.054 L-Tryptophan + 0.131 L-Tyrosine + 0.402 L-Valine => 40 ADP + 40 Phosphate + protein in the cytosol. PROTEIN, no gene assigned.
- 5-Formyltetrahydrofolate + 2 H+ <=> H2O + 5,10-Methenyltetrahydrofolate in the cytosol. MTAM_1, no gene assigned.
- Isopentenyl diphosphate => Dimethylallyl diphosphate in the cytosol. Isopentenyl-diphosphate D-isomerase (EC 5.3.3.2), no gene assigned.
- (R)-3-Hydroxybutyryl-CoA <=> Crotonoyl-CoA + H2O in the cytosol. (3R)-3-Hydroxybutanoyl-CoA hydro-lyase (EC 4.2.1.55), encoded by ABAYE_RS14145 or ABAYE_RS16135 or ABAYE_RS16140.
- H2O + O-Phospho-L-serine => Phosphate + L-Serine in the cytosol. Phosphoserine phosphatase (EC 3.1.3.3), encoded by ABAYE_RS01030.
- 2-Oxoglutarate + L-Valine <=> 3-Methyl-2-oxobutanoate + L-Glutamate in the cytosol. Valine transaminase (EC 2.6.1.42, 2.6.1.6), encoded by ABAYE_RS02960.
- 5-l-glutamyl-peptide + Taurine C2H7NO3S => 5-l-glutamyl-taurine + TRNA charged with amino acids for peptide synthesis in the cytosol. GGTP1, encoded by ABAYE_RS14460.
- Farnesyl diphosphate + 8 Isopentenyl diphosphate => 8 Diphosphate + Undecaprenyl diphosphate in the cytosol. Undecaprenyl diphosphate synthase (EC 2.5.1.31, 2.5.1.-), no gene assigned.
- 4-(cytidine 5'-diphospho)-2-C-methyl-D-erythritol + ATP => 2-phospho-4-(cytidine 5'-diphospho)-2-C-methyl-D-erythritol + ADP + H+ in the cytosol. 4-(cytidine 5'-diphospho)-2-C-methyl-D-erythritol kinase (EC 2.7.1.148), no gene assigned.
- 5-l-glutamyl-peptide + Se-methylselenocysteine => Gamma-gamma-se-methylselenocysteine + TRNA charged with amino acids for peptide synthesis in the cytosol. GGTP2, encoded by ABAYE_RS14460.
- 2,3-Dihydrodipicolinate + H+ + Nicotinamide adenine dinucleotide - reduced => Nicotinamide adenine dinucleotide + 2,3,4,5-Tetrahydrodipicolinate in the cytosol. Dihydrodipicolinate reductase (NADH) reversible (EC 1.3.1.26), encoded by ABAYE_RS00740.
- 1-hydroxy-2-methyl-2-(E)-butenyl 4-diphosphate + H+ + Nicotinamide adenine dinucleotide - reduced => Dimethylallyl diphosphate + H2O + Nicotinamide adenine dinucleotide in the cytosol. 1-hydroxy-2-methyl-2-(E)-butenyl 4-diphosphate reductase (dmpp) (EC 1.17.1.2), no gene assigned.
- Sodium [extracellular space] <=> Sodium [cytosol]. Sodium transport (uniport), no gene assigned.
- O2 [extracellular space] <=> O2 [cytosol]. O2 transport  diffusion, no gene assigned.
- ADP [cytosol] + 4 H+ [extracellular space] + Phosphate [cytosol] <=> ATP [cytosol] + H2O [cytosol] + 3 H+ [cytosol]. ATP synthase (four protons for one ATP) (EC 3.6.3.14), no gene assigned.
- 1-Pyrroline-5-carboxylate + 2 H2O + Nicotinamide adenine dinucleotide phosphate => L-Glutamate + H+ + Nicotinamide adenine dinucleotide - reduced in the cytosol. PYR5CD2, no gene assigned.
- 0.163 Coenzyme A + 0.159 Flavin adenine dinucleotide oxidized + 0.274 FMN C17H19N4O9P + 0.405 Menaquinone 8 + 0.188 Nicotinamide adenine dinucleotide + 0.168 Nicotinamide adenine dinucleotide phosphate + 0.739 Pyridoxine + 0.281 5,6,7,8-Tetrahydrofolate => Cav c in the cytosol. CAV, no gene assigned.
- 0.12 2-Acyl-sn-glycero-3-phosphoethanolamine (n-C16:0) + 0.168 Cardiolipin (tetrahexadecanoyl, n-C16:0) + 0.548 Phosphatidylethanolamine (dihexadecanoyl, n-C16:0) + 0.302 Phosphatidylglycerol (dihexadecanoyl, n-C16:0) => Phospholipid c in the cytosol. PHOSPHOLIPID, no gene assigned.
- 0.157 Beta hydroxy dodecanoic acid + 0.058 Decanoyl acyl carrier protein + 0.185 Dodecanoyl-[acp] + 0.067 Heptadecanoyl-ACP + 0.06 Heptadecenoyl-ACP + 1.082 Hexanoyl acyl carrier protein + 0.74 Hexadecenoyl-ACP + 0.032 Octanoyl acyl carrier protein + 1.443 Octadecenoyl-ACP + 0.012 Pentadecanoyl-ACP + 0.013 Tetradecanoyl-ACP => 3.692 Acyl carrier protein + Lipids c in the cytosol. LIPIDS, no gene assigned.
- 0.079 Beta hydroxy dodecanoic acid + 0.071 Beta hydroxy tetradecanoic acid + 0.037 Dodecanoyl-[acp] + 0.018 DTDP-L-rhamnose + 0.821 D-Glucose + 0.014 Hexanoyl acyl carrier protein + 0.182 3-Deoxy-D-manno-2-octulosonate + 0.009 Octanoyl acyl carrier protein + 0.008 Octadecenoyl-ACP + 0.255 UDP N acetyl D galactosamine + 0.365 UDP-N-acetyl-D-glucosamine + 0.656 UDPgalactose => 0.068 Acyl carrier protein + 0.068 DTDP + Lps c + 1.276 UDP in the cytosol. LPS_1, no gene assigned.
- L-Arabinose [extracellular space] => L-Arabinose [cytosol]. L arabinoase extracellular transport, no gene assigned.
- ATP [cytosol] + D-Galactose [extracellular space] + H2O [cytosol] => ADP [cytosol] + D-Galactose [cytosol] + H+ [cytosol] + Phosphate [cytosol]. D-galactose transport via ABC system (EC 3.6.3.17), no gene assigned.
- ATP [cytosol] + H2O [cytosol] + D-Mannose [extracellular space] => ADP [cytosol] + H+ [cytosol] + D-Mannose [cytosol] + Phosphate [cytosol]. Mannose transport via ABC transporter, no gene assigned.
- Glycerol [cytosol] => Glycerol [extracellular space]. Glycerol transport via channel, no gene assigned.
- D-Xylose [extracellular space] => D-Xylose [cytosol]. D xylose reversible transport, no gene assigned.
- ATP [cytosol] + H2O [cytosol] + D-Ribose [extracellular space] => ADP [cytosol] + H+ [cytosol] + Phosphate [cytosol] + D-Ribose [cytosol]. D-ribose transport via ABC system (EC 3.6.3.17), no gene assigned.
- ATP [cytosol] + H2O [cytosol] + L-Rhamnose [extracellular space] => ADP [cytosol] + H+ [cytosol] + Phosphate [cytosol] + L-Rhamnose [cytosol]. L-rhamnose transport (ATP-dependent), no gene assigned.
- D-Aspartate [cytosol] => D-Aspartate [extracellular space]. D-aspartate transport, extracellular, no gene assigned.
- ATP [cytosol] + H2O [cytosol] + Maltotriose [extracellular space] => ADP [cytosol] + H+ [cytosol] + Maltotriose [cytosol] + Phosphate [cytosol]. Maltotriose transport via ABC system (EC 3.6.3.-), no gene assigned.
- ATP [cytosol] + H2O [cytosol] + Myo-Inositol [extracellular space] => ADP [cytosol] + H+ [cytosol] + Myo-Inositol [cytosol] + Phosphate [cytosol]. Inositol transport in via ABC transport, no gene assigned.
- H+ [extracellular space] + Propionate (n-C3:0) [extracellular space] => H+ [cytosol] + Propionate (n-C3:0) [cytosol]. Propionate transport inout via proton symport, no gene assigned.
- H+ [extracellular space] + D-Malate [extracellular space] => H+ [cytosol] + D-Malate [cytosol]. D malate transport in via proton symport, no gene assigned.
- H+ [extracellular space] + Pyruvate [extracellular space] => H+ [cytosol] + Pyruvate [cytosol]. Pyruvate transport in via proton symport, no gene assigned.
- 2-Oxobutanoate [extracellular space] <=> 2-Oxobutanoate [cytosol]. 2-Oxobutanoate transport (transport mechanism unknown - evidence from biolog data), no gene assigned.
- 2-Oxobutanoate + Coenzyme A => Formate + Propanoyl-CoA in the cytosol. 2-Oxobutanoate formate lyase (EC 2.3.1.54, 2.3.1.-), no gene assigned.
- ATP + Formate + N1-(5-Phospho-D-ribosyl)glycinamide => ADP + N2-Formyl-N1-(5-phospho-D-ribosyl)glycinamide + H+ + Phosphate in the cytosol. GAR transformylase-T (EC 2.1.2.-), encoded by ABAYE_RS11070.
- N2-Formyl-N1-(5-phospho-D-ribosyl)glycinamide + 3 H+ + 5,6,7,8-Tetrahydrofolate => N1-(5-Phospho-D-ribosyl)glycinamide + H2O + 5,10-Methenyltetrahydrofolate in the cytosol. FGFT, encoded by ABAYE_RS04955 or ABAYE_RS11070.
- 2 Hydrogen peroxide => 2 H2O + 2 O2 in the cytosol. HPOXR, no gene assigned.
- 2-Methylcitrate => Methylisocitrate in the cytosol. Methyl cis aconitase, no gene assigned.
- H+ + Malonyl CoA C24H33N7O19P3S + Nicotinamide adenine dinucleotide phosphate - reduced => 3-oxopropionyl-CoA + H2O + Nicotinamide adenine dinucleotide phosphate in the cytosol. 3-oxopropionyl-CoA:NAD+ oxidoreductase, no gene assigned.
- 3-oxopropionyl-CoA + H+ + Nicotinamide adenine dinucleotide phosphate - reduced => 3-Hydroxypropionyl-CoA + Nicotinamide adenine dinucleotide phosphate in the cytosol. 3-hydroxypropionyl-CoA:NADP+ oxidoreductase (EC 1.1.1.-), no gene assigned.
- Citrate => Acetate + Oxaloacetate in the cytosol. Citrate lyase (EC 4.1.3.6), no gene assigned.
- D-Xylose [extracellular space] => D-Xylulose 5-phosphate [cytosol]. XYLpts, no gene assigned.
- 4.4 ATP + 0.987 DATP + 0.631 DCTP + 0.631 DGTP + 0.987 DTTP => 4.4 ADP + 4.4 Phosphate + 3.237 Diphosphate in the cytosol. DNA, no gene assigned.
- 2.045 ATP + 0.686 CTP + 0.92 GTP + 0.689 UTP => 1.25 ADP + 1.25 Phosphate + 3.091 Diphosphate + RNA c in the cytosol. RNA, no gene assigned.
- Glycine + H2O + O2 => Glyoxylate + Hydrogen peroxide + Ammonium in the cytosol. Glycine oxidase (EC 1.4.3.19, 1.4.3.3), encoded by ABAYE_RS14485.
- L-Lactate [extracellular space] <=> L-Lactate [cytosol]. LACLt2, encoded by ABAYE_RS18850.
- Adenosine + Phosphate <=> Adenine + Alpha-D-Ribose 1-phosphate in the cytosol. Purine-nucleoside phosphorylase (Adenosine) (EC 2.4.2.1), encoded by ABAYE_RS00870.
- L-Threonine => 2-Oxobutanoate + Ammonium in the cytosol. L-threonine dehydrogenase (EC 4.3.1.19, 1.1.1.103), encoded by ABAYE_RS04015 or ABAYE_RS05860 or ABAYE_RS08570.
- D-Glucose + Nicotinamide adenine dinucleotide phosphate => D-Gluconate + Nicotinamide adenine dinucleotide phosphate - reduced in the cytosol. GLCD, encoded by ABAYE_RS02275.
- Nitrite [extracellular space] => Nitrite [cytosol]. Nitrite transport, extracellular, encoded by ABAYE_RS06195 or ABAYE_RS08945 or ABAYE_RS09150 or ABAYE_RS09235.
- S-Adenosyl-L-homocysteine + H+ + 5 Methyltetrahydropteroyltri L glutamate C25H36N8O12 => S-Adenosyl-L-methionine + Tetrahydropteroyltri L glutamate C24H34N8O12 in the cytosol. 5-methyltetrahydropteroyltriglutamate methyltransferase, no gene assigned.
- S-Adenosyl-L-methionine + L-Homocysteine => S-Adenosyl-L-homocysteine + H+ + L-Methionine in the cytosol. Homocysteine S-methyltransferase (EC 2.1.1.10, 2.1.1.-), encoded by ABAYE_RS14315.
- 2-Octaprenyl-3-methyl-6-methoxy- 1,4-benzoquinol + S-Adenosyl-L-methionine <=> S-Adenosyl-L-homocysteine + H+ + Ubiquinone-8 in the cytosol. ABAH, encoded by ABAYE_RS19010.